Reaction: Succinate + 2-Hydroxy-2,4-pentadienoate <-> H2O + 2-Hydroxy-6-oxonona-2,4-diene-1,9-dioate (SABIO-RK)